Semaphorin signaling
Guidance molecules in lung cancer. Patrick Nasarre, et al. Cell Adh Migr. 2010 Jan-Mar;4(1):130-145. PMC2852570, F1

Semaphorin signaling. Secreted and membranous semaphorins signal through redundant and alternative pathways. (A) SEMA3-mediated stimulation of plexin-A leads to GSK3-dependent phosphorylation of CRMP and inhibits microtubule assembly by CRMP. Class-3 semaphorins also inhibit Rho-mediated actin polymerization, ERK activation and R-Ras-mediated integrin activation. (B) Upon SEMA4-7 binding, the RasGAP domain of plexin-B/C/D inactivates R-Ras-mediated integrin signaling. This pathway is similarly involved in SEMA3-plexinA signaling. Also, plexin-B/C/D can activate or inhibit RhoA. RhoA regulation sometimes requires the association of the ErbB2 and Met RTK with plexins, which lead to activation of RhoGEF or RhoGAP, respectively. (C) SEMA4-6 reverse signal through their cytoplasmic domain to Abl and EVL to regulate actin dynamics. Gray/black box: R-RasGAP domain. White box: tyrosine kinase domain. Double arrows: proteolytic cleavage. (X) indicates inhibition of the corresponding pathway by SEMA3.

Text mining of the figure suggests these Homo sapiens genes: EVL, GSK3B, RHO
